# BMPR1A
Type: protein
Organism: Homo sapiens
Identifier: P36894
Protein name: Bone morphogenetic protein receptor type-1A

Targets:
- BMPR1A up-regulates the activity of MAP3K7 (indirect). PMID 8533096
- BMPR1A up-regulates the activity of MAPK14 (indirect). PMID 19620713
- BMPR1A up-regulates the activity of SMAD1/4 (complex) (indirect). PMID 19620713
- BMPR1A up-regulates SMAD5 (indirect). PMID 10564272
- BMPR1A up-regulates SOST (indirect). PMID 19874086
- BMPR1A up-regulates BMPR1B by binding. PMID 10712517
- BMPR1A up-regulates BMPR2 by binding. PMID 10712517
- BMPR1A is a component of BMPR1A/1B/2 (complex). PMID 7791754
- BMPR1A up-regulates the activity of FAM83G by phosphorylation at Ser614, Ser610, Ser616. PMID 24554596
- BMPR1A up-regulates SMAD1 by phosphorylation at Ser463, Ser465. PMID 9136927, PMID 19620713
- BMPR1A up-regulates the activity of SMAD1 by phosphorylation. PMID 19620713
- BMPR1A up-regulates the activity of SMAD1/4 (complex) by phosphorylation. PMID 8893010
- BMPR1A up-regulates the activity of SMAD1/5/8 (protein family) by phosphorylation. PMID 19620713, PMID 9442019
- BMPR1A up-regulates the activity of SMAD5 by phosphorylation. PMID 19620713
- BMPR1A up-regulates SMAD5 by phosphorylation. PMID 19620713
- BMPR1A up-regulates the activity of SMAD5/SMAD4 (complex) by phosphorylation. PMID 19620713, PMID 9442019
- BMPR1A up-regulates the activity of SMAD8/SMAD4 (complex) by phosphorylation. PMID 19620713
- BMPR1A up-regulates the activity of SMAD9 by phosphorylation. PMID 19620713